Rbm39: innate immunity interactions
Curated in InnateDB. Organism: Mus musculus.

- Eed physically associates with Rbm39 (physical association). coimmunoprecipitation, stem cell, embryo, PMID 24457600